CellML model, repository ModelEngineering/ExplorerSB: Model Status

Publication: PMID 18509469

This CellML model describes Model II (NO related reactions) in the published paper, and is able to reproduce figure 3 from the publication. The units have been checked and are consistent.
ABSTRACT: Despite the establishment of the important role of nitric oxide (NO) on apoptosis, a molecular-level understanding of the origin of its dichotomous pro- and anti-apoptotic effects has been elusive. We propose a new mathematical model for simulating the effects of nitric oxide (NO) on apoptosis. The new model integrates mitochondria-dependent apoptotic pathways with NO-related reactions, to gain insights into the regulatory effect of the reactive NO species N(2)O(3), non-heme iron nitrosyl species (FeL(n)NO), and peroxynitrite (ONOO(-)). The biochemical pathways of apoptosis coupled with NO-related reactions are described by ordinary differential equations using mass-action kinetics. In the absence of NO, the model predicts either cell survival or apoptosis (a bistable behavior) with shifts in the onset time of apoptotic response depending on the strength of extracellular stimuli. Computations demonstrate that the relative concentrations of anti- and pro-apoptotic reactive NO species, and their interplay with glutathione, determine the net anti- or pro-apoptotic effects at long time points. Interestingly, transient effects on apoptosis are also observed in these simulations, the duration of which may reach up to hours, despite the eventual convergence to an anti-apoptotic state. Our computations point to the importance of precise timing of NO production and external stimulation in determining the eventual pro- or anti-apoptotic role of NO.
The original paper is cited below:
Computational Insights on the Competing Effects of Nitric Oxide in Regulating Apoptosis. Elift. Z. Bagci, Yoram Vodovotz et al, 2009, PLoS ONE, 3(5),e2249. PubMed ID: 18509469

Component NO
  values: NO = 0 micromolar, O_2 = 35 micromolar, NO_2 = 0 micromolar, CcOX = 0.1 micromolar
  r_1NO = k_1NO
  r_4NO = k_4NO * NO * O_2m
  r_12aNO = k_12aNO * NO^2 * O_2
  r_12bNOp = k_12bNOp * NO_2 * NO
  r_12bNOm = k_12bNOm * N2O3
  r_14NO = k_14NO * GSNO
  r_15NO = k_15NO * CcOX * NO
  r_16NO = k_16NO * FeLn * NO
  d(NO)/dtime = r_1NO - r_4NO - 2 * r_12aNO - r_12bNOp + r_12bNOm + r_14NO - r_15NO - r_16NO
  d(CcOX)/dtime = -r_15NO
  d(NO_2)/dtime = 2 * r_12aNO - r_12bNOp + r_12bNOm
Component O_2m
  values: O_2m = 0 micromolar, SOD = 10 micromolar
  r_2NO = k_2NO
  r_5NO = k_5NO * SOD * O_2m
  r_10NO = k_10NO * GSNO^2 * O_2m
  d(O_2m)/dtime = r_2NO - r_4NO - r_5NO - r_10NO
Component ONOO_m
  values: ONOO_m = 0 micromolar, GPX = 5.8 micromolar, CO_2 = 1000 micromolar, Cyt_c = 400 micromolar
  r_6NO = k_6NO * ONOO_m * GSH
  r_7NO = k_7NO * ONOO_m * GPX
  r_8NO = k_8NO * ONOO_m * CO_2
  r_9NO = k_9NO * ONOO_m * Cyt_c
  d(ONOO_m)/dtime = r_4NO - r_6NO - r_7NO - r_8NO - r_9NO
Component GSH
  values: GSH = 10000 micromolar
  FeLnNO = FeLn_0 - FeLn
  GSSG = (GSH_0 - GSH - GSNO) / 2
  r_11NO = k_11NO * N2O3 * GSH
  r_m = v_m * GSSG / (k_m + GSSG)
  r_17NO = k_17NO * FeLnNO * GSH
  d(GSH)/dtime = -r_6NO - r_11NO + 2 * r_m - r_17NO
Component GSNO
  values: GSNO = 0 micromolar
  d(GSNO)/dtime = r_6NO - 2 * r_10NO + r_11NO - r_14NO + r_17NO
Component N2O3
  values: N2O3 = 0 micromolar
  r_13NO = k_13NO * N2O3
  d(N2O3)/dtime = -r_11NO + r_12bNOp - r_12bNOm - r_13NO
Component FeLn
  values: FeLn = 0.05 micromolar
  d(FeLn)/dtime = -r_16NO + r_17NO
Component model_constant
  values: k_1NO = 1 flux, k_2NO = 0.1 flux, k_4NO = 6700 second order rate constant, k_5NO = 2400 second order rate constant, k_6NO = 0.00135 second order rate constant, k_7NO = 2 second order rate constant, k_8NO = 0.058 second order rate constant, k_9NO = 0.025 second order rate constant, k_10NO = 0.0006 rate2, k_11NO = 66 second order rate constant, k_12aNO = 6e-06 rate2, k_12bNOm = 81000 first order rate constant, k_12bNOp = 1100 second order rate constant, k_13NO = 1600 first order rate constant, v_m = 320 flux, k_m = 50 micromolar, k_14NO = 0.0002 first order rate constant, k_15NO = 100 second order rate constant, k_16NO = 1.21 second order rate constant, k_17NO = 66 second order rate constant, k_17bNO = 0.0002 second order rate constant, FeLn_0 = 0.05 micromolar, GSH_0 = 10000 micromolar